Equation: (2R,5R)-isopulegone + NADP(+) = (6R)-isopiperitenone + NADPH + H(+)
Left side:
- (2R,5R)-isopulegone [(+)-cis-isopulegone]: CHEBI:37047; formula C10H16O, charge 0; SMILES C=C(C)[C@H]1CC[C@@H](C)CC1=O
- NADP(+) [NADP(3−)]: CHEBI:58349; formula C21H25N7O17P3, charge -3; SMILES NC(=O)c1ccc[n+]([C@@H]2O[C@H](COP(=O)([O-])OP(=O)([O-])OC[C@H]3O[C@@H](n4cnc5c(N)ncnc54)[C@H](OP(=O)([O-])[O-])[C@@H]3O)[C@@H](O)[C@H]2O)c1
Right side:
- (6R)-isopiperitenone [(−)-isopiperitenone]: CHEBI:15408; formula C10H14O, charge 0; SMILES C=C(C)[C@H]1CCC(C)=CC1=O
- NADPH [NADPH(4−)]: CHEBI:57783; formula C21H26N7O17P3, charge -4; SMILES NC(=O)C1=CN([C@@H]2O[C@H](COP(=O)([O-])OP(=O)([O-])OC[C@H]3O[C@@H](n4cnc5c(N)ncnc54)[C@H](OP(=O)([O-])[O-])[C@@H]3O)[C@@H](O)[C@H]2O)C=CC1
- H(+) [hydron]: CHEBI:15378; formula H, charge 1; SMILES [H+]
Reaction SMILES (left to right): C=C(C)[C@H]1CC[C@@H](C)CC1=O.NC(=O)C1=CC=C[N+]([C@@H]2O[C@H](COP(=O)([O-])OP(=O)([O-])OC[C@H]3O[C@@H](N4C=NC5=C4N=CN=C5N)[C@H](OP(=O)([O-])[O-])[C@@H]3O)[C@@H](O)[C@H]2O)=C1>>[H][C@]1(C(=C)C)CCC(C)=CC1=O.NC(=O)C1=CN([C@@H]2O[C@H](COP(=O)([O-])OP(=O)([O-])OC[C@H]3O[C@@H](N4C=NC5=C4N=CN=C5N)[C@H](OP(=O)([O-])[O-])[C@@H]3O)[C@@H](O)[C@H]2O)C=CC1.[H+]
Status: approved, chemically balanced.

Enzymes curated in Swiss-Prot (1 proteins, 1 organisms):
- Mentha piperita (Peppermint) (Mentha aquatica x Mentha spicata): (Q6WAU1; experimental; PMID:13679086)

Literature: PMID:3755881, PMID:13679086

Enzyme classification: EC 1.3.1.82, (-)-isopiperitenone reductase
Gene Ontology function: GO:0052581 (-)-isopiperitenone reductase activity
Cross-references: MetaCyc RXN-5161; KEGG R06417
Rhea entry RHEA:25649.
